Oxotremorine
KEGG compound C07485

[Properties]
  Formula: C12H18N2O
  Exact mass: 206.1419
  Mol weight: 206.28

[Cross-references]
  CAS: 70-22-4
  PubChem: 9688
  ChEBI: 7851
  NIKKAJI: J1.421D
